A compound

[Properties]
- Formula: C8H8O3
- Exact mass: 152.0473
- Mol weight: 152.15

The compound described above: Resorcinol monoacetate
KEGG compound C12064

[Comment]
- Same as: D02393

[Cross-references]
- CAS: 102-29-4
- PubChem: 14217
- ChEBI: 29672
- NIKKAJI: J5.006G
